Possible Homo sapiens genes, matched automatically to the figure's text: CS, SMO, ADO

Caption: Schematic overview of the metabolic pathway for MA biosynthesis in E. coli. The red arrow (pathway 1), purple arrow (pathway 2), tan arrow (pathway 3), brown arrow (pathway 4), blue arrow (pathway 5), and green arrow (pathway 6) represent MA biosynthetic pathways 1, 2, 3, 4, 5, and 6, respectively. G6P, glucose-6- phosphate; PPP, pentose phosphate pathway; PYR, pyruvate; PEP, phosphoenolpyruvate; E4P, erythrose4-phosphate; DAHP, 3-deoxy-D-arabinoheptulosonate-7-phosphate; DHS, 3-dehydroshikimate; SHK, shikimic acid; Phe, phenylalanine; Tyr, tyrosine; Trp, tryptophan; CHR, chorismate; 4-HBA, 4-hydroxybenzoate; IC, isochorismate; 2,3-DHB, 2,3-dihydroxybenzoate; SA, salicylate; PCA, protocatechuate; CA, catechol; MA, muconic acid. DAHPS, DAHP synthase; DHQS, DHQ synthase; DHQD, DHQ dehydratase; SDH, shikimate dehydrogenase; SK, shikimate kinase; EPSP-S, 5-enolpyruvylshikimate-3-phosphate synthase; CS, chorismate synthase; CM, chorismate mutase; AS, anthranilate synthase; DHSD, DHS dehydratase; PCA-DC, protocatechuate decarboxylase; CDO, catechol 1,2-dioxygenase; TPL, tyrosine phenol lyase; PH, phenol hydroxylase; CL, chorismate pyruvate-lyase; ICS, isochorismate synthase; IM, isochorismatase; DH-DHBAD, 2,3-dihydro-2,3-DHBA dehydrogenase; IPL, isochorismate pyruvate lyase; DBH-DC, 2,3-dihydroxybenzoate decarboxylase; SMO, salicylate 1-monoxygenase; ADO, anthranilate 1,2-dioxygenase.
Paper: Recent Advances in Microbial Production of cis,cis-Muconic Acid. Sisun Choi, et al. Biomolecules. 2020 Sep;10(9):1238. PMC7564838, F1
Pathway figure: The metabolic pathway for MA biosynthesis in E
